Organism: Heliobacterium modesticaldum (strain ATCC 51547 / Ice1)

Sub-pathway: L-valine from pyruvate
Step 2 of 4: Ketol-acid reductoisomerase (NADP(+)), gene ilvC (Helmi_14600), UniProt B0TCQ9, EC 1.1.1.86
  (2R)-2,3-dihydroxy-3-methylbutanoate + NADP(+) = (2S)-2-acetolactate + NADPH + H(+) [RHEA:22068]
  (2R,3R)-2,3-dihydroxy-3-methylpentanoate + NADP(+) = (S)-2-ethyl-2-hydroxy-3-oxobutanoate + NADPH + H(+) [RHEA:13493]
  Cofactors: Mg(2+)
  Evidence for the pathway: by sequence model

Pathway: L-valine biosynthesis (amino-acid biosynthesis) in Heliobacterium modesticaldum (strain ATCC 51547 / Ice1).
